Reaction: poly-cis-Polyprenyl diphosphate + Isopentenyl diphosphate <-> Diphosphate + Rubber particle (SABIO-RK)